MNXR170808: (S)-N-acetyl-1-phenylethylamine hydrolase

Reaction: acetate (MNXM26) + (S)-1-phenylethylamine (MNXM30494) = (S)-N-acetyl-1-phenylethylamine (MNXM746346) + H2O (WATER)
Mass and charge balanced.
Compounds:
- acetate (MNXM26; chebi:30089), C2H3O2, charge -1, SMILES CC(=O)[O-]
- (S)-1-phenylethylamine (MNXM30494; chebi:141108), C8H12N, charge 1, SMILES C[C@H]([NH3+])C1=CC=CC=C1
- (S)-N-acetyl-1-phenylethylamine (MNXM746346; chebi:141109), C10H13NO, charge 0, SMILES CC(=O)N[C@@H](C)C1=CC=CC=C1
- H2O (WATER; mnx:WATER), H2O, charge 0, SMILES [H]O[H]
EC numbers: 3.5.1.85 ((S)-N-acetyl-1-phenylethylamine hydrolase)

The same reaction in each source database:
- Rhea 56872: (S)-N-acetyl-1-phenylethylamine + H2O = (S)-1-phenylethylamine + acetate
